Automatic matches of the figure's words to Homo sapiens gene names (unchecked): DNMT1, SELENOP, TAM, CXCL17, JAK2, STAT3

Caption: Schematic figure summarising our findings. DNMT1 is associated with enhanced DNA methylation enrichment at the PTP1B promoter, resulting in the disinhibition of PTP1B on the JAK2/STAT3 pathway. This regulatory pathway promotes the expression and secretion of CXCL17, thereby inducing the formation of an immunosuppressive microenvironment that promotes LN metastasis
Paper: Single-cell transcriptome analysis reveals DNMT1+ epithelial cells promote lymphatic metastasis via CXCL17-mediated TAM infiltration. Guo Yang, et al. J Transl Med. 2026;24(NA). PMC13107741, F9
Pathway figure: Schematic figure summarising our findings
